Organism: Xenopus tropicalis (Western clawed frog) (Silurana tropicalis)

Sub-pathway: 5-phospho-alpha-D-ribose 1-diphosphate from D-ribose 5-phosphate (route I)
Step 1 of 1: Ribose-phosphate pyrophosphokinase 2, gene prps2, UniProt Q5XGI0, EC 2.7.6.1
  D-ribose 5-phosphate + ATP => 5-phospho-alpha-D-ribose 1-diphosphate + AMP + H(+) [RHEA:15609]
  Cofactors: Mg(2+)
  Regulation: Activated by magnesium. Activated by inorganic phosphate (Pi) that binds D-ribose 5-phosphate binding site. Inhibited by GDP. Feedback inhibition by purine nucleotides is less sensitive than inhibition by 2,3-diphosphoglycerate. ADP can regulate enzyme activity through competitive inhibition and allosteric inhibition by affecting the conformation of regulatory flexible (RF) loop. The ADP of allosteric site can interact with RF loop, leading to the regulation of ATP conformation in active site. Competitive inhibition of ADP by binding to the ATP active site in the hexamer where also binds magnesium. Thermal inactivation at 55 degrees Celsius.
  Evidence for the pathway: by similarity

Pathway: 5-phospho-alpha-D-ribose 1-diphosphate biosynthesis (metabolic intermediate biosynthesis) in Xenopus tropicalis (Western clawed frog) (Silurana tropicalis).
